# Ras-related C3 botulinum toxin substrate 1
KEGG ortholog K04392
Symbol: RAC1

Pathways:
- MAPK signaling pathway (map04010)
- MAPK signaling pathway - fly (map04013)
- Ras signaling pathway (map04014)
- Rap1 signaling pathway (map04015)
- cAMP signaling pathway (map04024)
- Chemokine signaling pathway (map04062)
- Sphingolipid signaling pathway (map04071)
- Phagosome (map04145)
- Efferocytosis (map04148)
- PI3K-Akt signaling pathway (map04151)
- Wnt signaling pathway (map04310)
- Axon guidance (map04360)
- Axon regeneration (map04361)
- VEGF signaling pathway (map04370)
- Osteoclast differentiation (map04380)
- Focal adhesion (map04510)
- IgSF CAM signaling (map04517)
- Integrin signaling (map04518)
- Cadherin signaling (map04519)
- Adherens junction (map04520)
- Tight junction (map04530)
- Neutrophil extracellular trap formation (map04613)
- Toll-like receptor signaling pathway (map04620)
- Natural killer cell mediated cytotoxicity (map04650)
- B cell receptor signaling pathway (map04662)
- Fc epsilon RI signaling pathway (map04664)
- Fc gamma R-mediated phagocytosis (map04666)
- Leukocyte transendothelial migration (map04670)
- Neurotrophin signaling pathway (map04722)
- Regulation of actin cytoskeleton (map04810)
- Non-alcoholic fatty liver disease (map04932)
- AGE-RAGE signaling pathway in diabetic complications (map04933)
- Pancreatic secretion (map04972)
- Amyotrophic lateral sclerosis (map05014)
- Prion disease (map05020)
- Pathways of neurodegeneration - multiple diseases (map05022)
- Bacterial invasion of epithelial cells (map05100)
- Epithelial cell signaling in Helicobacter pylori infection (map05120)
- Pathogenic Escherichia coli infection (map05130)
- Shigellosis (map05131)
- Salmonella infection (map05132)
- Yersinia infection (map05135)
- Human cytomegalovirus infection (map05163)
- Kaposi sarcoma-associated herpesvirus infection (map05167)
- Epstein-Barr virus infection (map05169)
- Human immunodeficiency virus 1 infection (map05170)
- Pathways in cancer (map05200)
- Viral carcinogenesis (map05203)
- Proteoglycans in cancer (map05205)
- Chemical carcinogenesis - reactive oxygen species (map05208)
- Colorectal cancer (map05210)
- Renal cell carcinoma (map05211)
- Pancreatic cancer (map05212)
- Choline metabolism in cancer (map05231)
- Diabetic cardiomyopathy (map05415)
- Viral myocarditis (map05416)
- Lipid and atherosclerosis (map05417)
- Fluid shear stress and atherosclerosis (map05418)

Diseases:
- Autosomal dominant intellectual developmental disorder (H00773)

Functional classification:
- KEGG Orthology (KO) > Brite Hierarchies > Protein families: genetic information processing > Membrane trafficking
- KEGG Orthology (KO) > Brite Hierarchies > Protein families: signaling and cellular processes > Exosome
- KEGG Orthology (KO) > Brite Hierarchies > Protein families: signaling and cellular processes > GTP-binding proteins
- Membrane trafficking > Exocytosis > Small GTPases and associated proteins > Rho GTPases
- Membrane trafficking > Endocytosis > Lipid raft mediated endocytosis > Arf6-dependent endocytosis
- Membrane trafficking > Endocytosis > Macropinocytosis > Ras GTPases
- Membrane trafficking > Others > NADPH oxidases (Nox) and associated proteins > Nox associated proteins
- Exosome > Exosomal proteins > Exosomal proteins of haemopoietic cells  (B-cell, T-cell, DC-cell, reticulocyte, and mast cell)
- Exosome > Exosomal proteins > Exosomal proteins of other body fluids (saliva and urine)
- Exosome > Exosomal proteins > Exosomal proteins of colorectal cancer cells
- Exosome > Exosomal proteins > Exosomal proteins of bladder cancer cells
- GTP-binding proteins > Small (monomeric) G-proteins > Rho Family > Rac/Cdc42 [OT]

Genes in model organisms:
- Homo sapiens (human): RAC1
- Mus musculus (house mouse): Rac1
- Drosophila melanogaster (fruit fly): Rac1, Mtl, Rac2, RhoL
- Caenorhabditis elegans (nematode): ced-10, mig-2, rac-2
- Arabidopsis thaliana (thale cress): ROP2, ARAC5, ARAC1, ARAC9, ROP10, ROP1, ROP9, RAC3, RAC6, RAC2, RAC10
- Rattus norvegicus (rat): Rac1
- Danio rerio (zebrafish): LOC100537765, rac1a, rac1b, rac1l
- Oryza sativa japonica (Japanese rice): OsRac1, OsJ_05161, OsJ_06426, OsJ_08342, OsJ_09018, OsJ_19185, OsJ_20720

References:
- Shibata S et al. Modification of mineralocorticoid receptor function by Rac1 GTPase: implication in proteinuric kidney disease. Nat Med 14:1370-6 (2008) doi:10.1038/nm.1879
- Jordan P et al. Cloning of a novel human Rac1b splice variant with increased expression in colorectal tumors. Oncogene 18:6835-9 (1999) doi:10.1038/sj.onc.1203233
